Candidate Homo sapiens genes, from OCR of the figure and alias matching: TGFBR1, KLF11, TGFB1

Caption: The graphic summary of this study. The silence of miR-10b-5p up-regulates the expression of PTEN and blocks the secretion of TGFβ1 in GC cells. Exosomal miR-10b-5p increased the proliferation of GC cells. The overexpression of miR-10b-5p down-regulates KLF11 expression and elevates TGFβR1 expression in fibroblasts. The up-regulated exosomal miR-10b-5p is involved in the interaction of GC cells and fibroblasts in tumor microenvironment via participating in the regulation of TGFβ signaling pathway.
Paper: Exosomal miR-10b-5p mediates cell communication of gastric cancer cells and fibroblasts and facilitates cell proliferation. Ting Yan, et al. J Cancer. 2021;12(7):2140-2150. PMC7974515, F7
Pathway figure: Graphic summary of this study
